Pathway figure: Overlay of log2-transformed SNP abundance for genes in the UDP-d-xylose biosynthesis pathway
Paper: Enhancing a Pathway-Genome Database (PGDB) to capture subcellular localization of metabolites and enzymes: the nucleotide-sugar biosynthetic pathways of Populus trichocarpa. Ambarish Nag, et al. Database (Oxford). 2012;2012:bas013. PMC3316911, F10
Automatic matches of the figure's words to Homo sapiens gene names (unchecked): RPS17

Caption: Overlay of log2-transformed SNP abundance for genes in the UDP-d-xylose biosynthesis pathway. Individual reaction representations are highlighted using the color code at the top left corner. The numbers in the color code define the ranges of the log2(SNP abundance) values of the genes in such a way that red, blue and green colors correspond to genes with high, medium and low SNP values, respectively. The reaction arrows for UDP-d-glucuronate formation, and for both the cytosolic and intra-Golgi conversions of UDP-d-glucuronate to UDP-d-xylose are highlighted in red since all the corresponding genes have high log2(SNP abundance). The color-coded log2(SNP abundance) values for the transcriptome genes encoding the enzymes catalyzing each reaction can be exhibited using pop-up bar diagrams, shown as inset figures. The absolute log2(SNP abundance) values for the genes that explicitly appear on the pathway diagram occur next to the corresponding gene locus tags and are color coded as well.
